Organism: Anaeromyxobacter sp. (strain Fw109-5)

Sub-pathway: CMP-3-deoxy-D-manno-octulosonate from 3-deoxy-D-manno-octulosonate and CTP
Step 1 of 1: 3-deoxy-manno-octulosonate cytidylyltransferase, gene kdsB (Anae109_4319), UniProt A7HIF1, EC 2.7.7.38
  3-deoxy-alpha-D-manno-oct-2-ulosonate + CTP = CMP-3-deoxy-beta-D-manno-octulosonate + diphosphate [RHEA:23448]
  Location: Cytoplasm
  Function: Activates KDO (a required 8-carbon sugar) for incorporation into bacterial lipopolysaccharide in Gram-negative bacteria.
  Evidence for the pathway: by sequence model

Pathway: CMP-3-deoxy-D-manno-octulosonate biosynthesis (nucleotide-sugar biosynthesis) in Anaeromyxobacter sp. (strain Fw109-5).
